Compound: 2-trans,6-trans-Farnesal
KEGG compound C03461
Also called: trans,trans-Farnesal; Farnesal; (2E,6E)-3,7,11-Trimethyl-2,6,10-dodecatrienal; (2E,6E)-Farnesal

Properties:
Formula: C15H24O
Exact mass: 220.1827
Mol weight: 220.35

Reactions:
(2E,6E)-Farnesol + NADP+ <=> 2-trans,6-trans-Farnesal + NADPH + H+ (R03264, EC 1.1.1.216)
2-trans,6-trans-Farnesal + NAD+ + H2O <=> Farnesoic acid + NADH + H+ (R08146, EC 1.2.1.3)
Farnesylcysteine + Oxygen + H2O <=> 2-trans,6-trans-Farnesal + L-Cysteine + Hydrogen peroxide (R09562, EC 1.8.3.5, 1.8.3.6)
2-trans,6-trans-Farnesal <=> (2E,6E)-Farnesol (R09848)
(2E,6E)-Farnesol + NAD+ <=> 2-trans,6-trans-Farnesal + NADH + H+ (R10412, EC 1.1.1.354)
(2E,6E)-Farnesol + Oxygen <=> 2-trans,6-trans-Farnesal + Hydrogen peroxide (R11381, EC 1.1.3.-)

Pathways:
Terpenoid backbone biosynthesis (map00900)
Sesquiterpenoid and triterpenoid biosynthesis (map00909)
Insect hormone biosynthesis (map00981)
Metabolic pathways (map01100)
Biosynthesis of secondary metabolites (map01110)

Modules:
Juvenile hormone biosynthesis, insects, farnesyl-PP => juvenile hormone III (M01047)

Classification:
Lipids > PR  Prenol lipids > PR01 Isoprenoids > PR0103 C15 isoprenoids (sesquiterpenes) > PR010301 Acyclic farnesane sesquiterpenoids
Phytochemical compounds > Terpenoids > Sesquiterpenoids (C15) > Farnesenes

Cross-references:
CAS: 502-67-0
PubChem: 6281
ChEBI: 15894
LIPIDMAPS: LMPR0103010012
KNApSAcK: C00030246 C00035091
NIKKAJI: J102.721B
